BW 245C
Rattus norvegicus, Comparative Toxicogenomics Database, MeSH C030669

Interactions in context:
- BW 245C binds to and results in increased activity of PTGDR protein (PMID 15528449)
